metconazole
Mus musculus, Comparative Toxicogenomics Database, MeSH C000627121

Interactions in context:
- metconazole binds to and results in increased activity of NR1I2 protein (PMID 33049310)
- metconazole binds to and results in increased activity of PPARG protein (PMID 33049310)
